Relations of Homo sapiens THOC6 in Comparative Toxicogenomics Database, through Pathway Commons
This database curates links between chemicals and genes. Its gene-to-gene pairs are inferred by rule, often only because both genes are linked to the same chemical, so the cited papers may not show a direct effect.

THOC6 has its expression controlled by TGFB1 [PMID 30165855].
THOC6 has its state changed by OGA.
THOC6 is affected by 17beta-estradiol [PMID 21185374, 30165855, 31614463]; 2,4-dibromophenyl 2,4,6-tribromophenyl ether [PMID 31675489]; Delta(9)-tetrahydrocannabinol [PMID 29691375]; FR900359 [PMID 37730182]; Resveratrol [PMID 23557933]; acrolein [PMID 32845096]; benzo[a]pyrene [PMID 20106945, 21632981]; bisphenol A [PMID 31675489]; caffeine [PMID 35688186]; cisplatin [PMID 27392435]; copper(II) sulfate [PMID 19549813]; cyclosporin A [PMID 27989131]; decabromodiphenyl ether [PMID 31675489]; enzyme inhibitor [PMID 23301498]; ivermectin [PMID 32959892]; lead(0) [PMID 28903495]; methyl methanesulfonate [PMID 23649840]; ozone [PMID 32845096]; paracetamol [PMID 29067470]; perfluorooctanoic acid [PMID 26879310]; propanal [PMID 26079696]; sunitinib [PMID 31533062]; temozolomide [PMID 31758290]; tert-butyl hydroperoxide [PMID 15336504]; urethane [PMID 28818685].